Possible Homo sapiens genes, matched automatically to the figure's text: MTOR, KIT, PDGFRA, PPARG, HRAS, PTPN11, SRC, ESR1, MAPK1
Possible Mus musculus genes, matched automatically to the figure's text: Mtor, Kit, Wo, Pdgfra, Pparg, Hras, Ptpn11, Src, Esr1, Mapk1

Caption: (A) protein-protein interaction network diagram of 63 intersected DEGs between andrographolide and CRC. (B–D) represents those three modules obtained from the PPI network using MCODE plugin in cytoscape.
Paper: A network-based pharmacological investigation to identify the mechanistic regulatory pathway of andrographolide against colorectal cancer. Balakarthikeyan Janani, et al. Front Pharmacol. 2022;13:967262. PMC9468871, F3
Pathway figure: Network-based pharmacological investigation to identify the mechanistic regulatory pathway of andrographolide against colorectal cancer
